Sytl5 (MGI:MGI:2668451)
GO-CAM causal activity model. Organism: Mus musculus.

Annotated activities:
- Sytl5 acts causally upstream of or within exocytosis [direct assay: PMID 12590134]
- Sytl5 has protein binding; input Rab27a [physical interaction: PMID 12590134]